One subsystem of iNRG857_1313, a genome-scale metabolic model of Escherichia coli O83:H1 str. NRG 857C: 9 reactions and 10 genes.

reaction | equation | compartment | EC | gene rule | PMID
Glycolaldehyde dehydrogenase | Glycolaldehyde + H2O + NAD+ -> Glycolate + 2 H+ + NADH | cytosol | 1.2.1.21 | NRG857_07005 | -
Formyltetrahydrofolate deformylase | 10-Formyltetrahydrofolate + H2O -> Formate + H+ + 5,6,7,8-Tetrahydrofolate | cytosol | 3.5.1.10 | purU | -
Formate-tetrahydrofolate ligase | ATP + Formate + 5,6,7,8-Tetrahydrofolate -> 10-Formyltetrahydrofolate + ADP + Phosphate | cytosol | 6.3.4.3 | - | -
Methenyltetrahydrofolate cyclohydrolase | H2O + 5,10-Methenyltetrahydrofolate <-> 10-Formyltetrahydrofolate + H+ | cytosol | 3.5.4.9, 1.5.1.15 | NRG857_02510 | -
Glycine Cleavage System | Glycine + NAD+ + 5,6,7,8-Tetrahydrofolate -> CO2 + 5,10-Methylenetetrahydrofolate + NADH + Ammonium | cytosol | 1.4.4.2, 1.8.1.4, 2.1.2.10 | NRG857_14255 and NRG857_14250 and gcvT and NRG857_00605 | -
Methylenetetrahydrofolate dehydrogenase (NADP) | 5,10-Methylenetetrahydrofolate + NADP+ <-> 5,10-Methenyltetrahydrofolate + NADPH | cytosol | 1.5.1.5 | NRG857_02510 | -
Tetrahydrofolate aminomethyltransferase | H2O + 5,10-Methenyltetrahydrofolate -> 5-Formyltetrahydrofolate + H+ | cytosol | 2.1.2.10 | glyA | -
Aminomethyltransferase | 5-Formyltetrahydrofolate + H+ -> H2O + 5,10-Methenyltetrahydrofolate | cytosol | 2.1.2.10 | NRG857_14290 | -
5,10-methylenetetrahydrofolate reductase (NADH) | 2 H+ + 5,10-Methylenetetrahydrofolate + NADH -> 5-Methyltetrahydrofolate + NAD+ | cytosol | 1.5.1.20 | metF | -

Subsystem: Folate Metabolism